Kinetic measurements of one enzymatic reaction
Petroselinum crispum: phenylalanine ammonia-lyase (EC 4.3.1.24).
  - forward direction; recombinant; pH 8.8, 30 °C; concentration(2-Chloro-L-phenylalanine) 5e-05 to 0.01 M, Km(2-Chloro-L-phenylalanine) 5e-05 M

Reaction: 2-Chloro-L-phenylalanine <-> NH3 + 2-Chloro-trans-cinnamate (SABIO-RK)